Vasoconstrictor Agents
Homo sapiens, Comparative Toxicogenomics Database, MeSH D014662

Effects on cell and tissue processes:
- Vasoconstrictor Agents results in increased regulation of blood pressure, in Blood Vessels (PMID 1039254)
